3-Methyl-1,2-didehydro-2,3-dihydrosqualene (cpd31091) in ModelSEED biochemistry

formula C31H52, charge 0, mass 424.4069; SMILES C=C(C)C(C)CC/C(C)=C/CC/C(C)=C/CC/C=C(\C)CC/C=C(\C)CCC=C(C)C; InChIKey ANCCRFGXJYBRIW-SKQHXPRYSA-N

Synonyms: (6E,10E,14E,18E)-2,3,6,10,15,19,23-heptamethyltetracosa-1,6,10,14,18,22-hexaene

KEGG C20411; ChEBI 70860

Formed in:
- S-Adenosyl-L-methionine + Supraene <=> S-Adenosyl-homocysteine + H+ + 3-Methyl-1,2-didehydro-2,3-dihydrosqualene (rxn40055, EC 2.1.1.262)
Consumed in:
- S-Adenosyl-L-methionine + 3-Methyl-1,2-didehydro-2,3-dihydrosqualene <=> S-Adenosyl-homocysteine + H+ + 3,22-Dimethyl-1,2,23,24-tetradehydro-2,3,22,23-tetrahydrosqualene (rxn40056)